NFKB pathway and inflammatory-associated carcinogenesis
Immunological Mechanisms in Inflammation-Associated Colon Carcinogenesis. Takehiro Hirano, et al. Int J Mol Sci. 2020 May;21(9):3062. PMC7247693, F2

NF-κB pathway and inflammatory-associated carcinogenesis. NF-κB is involved in IBD pathogenesis. NF-κB signaling includes two pathways (the canonical and non-canonical pathways), and NF-κB forms a complex with the inhibitor IκB in the cytoplasm in both pathways. Activation of the canonical pathway results in phosphorylation of IκBα by the IκB kinase (IKK) complex. This leads translocation of RelA/p50 into the nucleus, and activation of the transcription of target genes. Activation of the non-canonical pathway leads the degradation of the p100 to p52. The p52-RelB complex translocates into the nucleus and leads the transcription of target genes. This pathway is involved in the pathogenesis of IBD. It is also involved in the carcinogenesis with cytokine-induced tissue injury, tumor initiation, and tumor progression.

Possible Homo sapiens genes, matched automatically to the figure's text: CHUK, IKBKB, NFKBIA, RELB, RELA
